PLK1
Type: protein
Organism: Homo sapiens
Identifier: P53350
Protein name: Serine/threonine-protein kinase PLK1

Targets:
PLK1 down-regulates TP53 (indirect). PMID 19473992
PLK1 destabilizes RAD21 by dephosphorylation at Ser175, Ser454. PMID 15737063
PLK1 down-regulates the activity of STAG2 by dephosphorylation at Thr1109, Ser1137, Ser1224. PMID 15737063
PLK1 up-regulates ANAPC1 by phosphorylation at Ser355. PMID 14657031
PLK1 up-regulates the activity of ARHGDIA by phosphorylation at Thr7, Thr91. PMID 38355643
PLK1 up-regulates the activity of AXIN2 by phosphorylation at Ser311. PMID 26438599
PLK1 up-regulates the activity of BEX4 by phosphorylation at Thr107. PMID 30367032
PLK1 up-regulates BIRC5 by phosphorylation at Ser20. PMID 21148584
PLK1 up-regulates the activity of BUB1 by phosphorylation. PMID 25540073
PLK1 up-regulates BUB1B by phosphorylation at Thr1008, Thr680, Ser676, Thr792. PMID 17376779, PMID 23079597, PMID 17785528
PLK1 up-regulates the activity of CCNB1 by phosphorylation at Ser128, Ser133, Ser147, Ser126. PMID 11242082
PLK1 up-regulates the activity of CDC25B by phosphorylation. PMID 21640712
PLK1 up-regulates CDC25C by phosphorylation at Ser198. PMID 11897663
PLK1 up-regulates CDC6 by phosphorylation at Thr37. PMID 21041660
PLK1 up-regulates the activity of CEP192 by phosphorylation at Thr44. PMID 26012549
PLK1 up-regulates CEP55 by phosphorylation at Ser436. PMID 16198290
PLK1 up-regulates the activity of CEP85 by phosphorylation. PMID 30611117
PLK1 up-regulates CHEK2 by phosphorylation at Thr68. PMID 12493754
PLK1 up-regulates the activity of CLASP2 by phosphorylation at Ser1234. PMID 23045552
PLK1 up-regulates CLIP1 by phosphorylation at Ser195. PMID 20664522
PLK1 up-regulates the activity of CNTROB by phosphorylation. PMID 23291182
PLK1 up-regulates DCTN1 by phosphorylation at Ser179. PMID 20679239
PLK1 up-regulates DVL2 by phosphorylation at Thr206. PMID 20823832
PLK1 up-regulates the activity of ECT2 by phosphorylation. PMID 17488623
PLK1 up-regulates the activity of EME1 by phosphorylation. PMID 24528857
PLK1 up-regulates FOXM1 by phosphorylation at Ser739, Ser730. PMID 19737929
PLK1 up-regulates the activity of G6PD by phosphorylation at Thr466, Thr406. PMID 29138396
PLK1 up-regulates GTSE1 by phosphorylation at Ser435. PMID 20577264
PLK1 up-regulates the activity of HASPIN by phosphorylation. PMID 24413556
PLK1 up-regulates KAT7 by phosphorylation at Ser57. PMID 18250300
PLK1 up-regulates the activity of KIF20A by phosphorylation. PMID 12939256
PLK1 up-regulates the activity of KIF2A by phosphorylation at Thr554. PMID 25660017
PLK1 up-regulates the activity of KIF2B by phosphorylation at Thr125, Ser204. PMID 22535524
PLK1 up-regulates the activity of KIF2C by phosphorylation at Ser715, Ser633, Ser632. PMID 26206521, PMID 25504441, PMID 21078677
PLK1 up-regulates KIZ by phosphorylation at Thr379. PMID 16980960
PLK1 stabilizes KLF4 by phosphorylation at Ser234. PMID 31281496
PLK1 up-regulates the activity of LRRK1 by phosphorylation at Ser1817. PMID 26192437
PLK1 up-regulates the activity of MAD1L1 by phosphorylation at Thr680. PMID 18922800
PLK1 up-regulates MAP9 by phosphorylation at Ser289. PMID 20615875
PLK1 up-regulates MDM2 by phosphorylation at Ser260. PMID 12383858, PMID 19833129
PLK1 up-regulates the activity of MYC by phosphorylation. PMID 23887393
PLK1 up-regulates the activity of NCAPH2 by phosphorylation at Ser288. PMID 28717250
PLK1 up-regulates the activity of NEDD1 by phosphorylation at Ser426, Ser637, Ser397, Thr382. PMID 19509060
PLK1 up-regulates the activity of NEK9 by phosphorylation at Thr210. PMID 21642957
PLK1 up-regulates NPM1 by phosphorylation at Ser4. PMID 15190079
PLK1 up-regulates the activity of NUDC by phosphorylation at Ser274, Ser326. PMID 12852857
PLK1 up-regulates OPTN by phosphorylation at Ser177. PMID 22365832
PLK1 up-regulates the activity of PARP10 by phosphorylation at Thr601. PMID 32060423
PLK1 up-regulates PIN1 by phosphorylation at Ser65. PMID 16118204
PLK1 up-regulates PLEKHG6 by phosphorylation at Thr574. PMID 18694934
PLK1 up-regulates the activity of PRKDC by phosphorylation at Ser3205. PMID 24844881
PLK1 up-regulates the activity of PRKN by phosphorylation at Ser378. PMID 26387737
PLK1 up-regulates the activity of PTPN1 by phosphorylation at Ser286; target modified by phosphorylation:Ser386. PMID 23348582
PLK1 up-regulates RACGAP1 by phosphorylation at Ser157, Ser170, Ser214, Thr260. PMID 19468302
PLK1 up-regulates the activity of RAD51 by phosphorylation at Ser14. PMID 26811421
PLK1 up-regulates the activity of RAF1 by phosphorylation at Ser339, Ser338. PMID 27003818
PLK1 up-regulates RAN by phosphorylation at Ser135. PMID 16930555
PLK1 up-regulates the activity of RANBP1 by phosphorylation. PMID 21813642
PLK1 up-regulates the activity of RBBP8 by phosphorylation. PMID 30202980
PLK1 up-regulates the activity of RIOK2 by phosphorylation at Ser335, Ser548, Ser380. PMID 21880710
PLK1 up-regulates the activity of RPTOR by phosphorylation. PMID 28102733
PLK1 up-regulates the activity of RSF1 by phosphorylation at Ser1359. PMID 26259146
PLK1 up-regulates the activity of SPAG5 by phosphorylation. PMID 33288550
PLK1 up-regulates the activity of SREBF1 by phosphorylation at Thr424, Ser486, Ser467. PMID 27579997
PLK1 up-regulates the activity of STK3 by phosphorylation. PMID 29250521
PLK1 up-regulates the activity of SUGT1 by phosphorylation at Ser331. PMID 22869522
PLK1 up-regulates the activity of SVIL by phosphorylation at Ser238. PMID 23750008
PLK1 up-regulates TERF1 by phosphorylation at Ser435. PMID 18625707
PLK1 stabilizes TNKS by phosphorylation at Thr839, Thr982, Ser978, Thr1128, Thr930. PMID 21818122
PLK1 up-regulates TOP2A by phosphorylation at Ser1337, Ser1525. PMID 18171681, PMID 19098900
PLK1 up-regulates the activity of TOPORS by phosphorylation at Ser718. PMID 19473992
PLK1 up-regulates TRIOBP by phosphorylation at Thr2229, Thr447. PMID 22820163
PLK1 up-regulates the activity of TTK by phosphorylation at Thr564, Ser214, Ser345, Thr33, Ser333, Ser362, Ser291, Thr210, Ser37, Thr46, Ser363, Thr371, Thr594, Ser108, Thr12, Ser321, Thr458. PMID 26119734
PLK1 up-regulates the activity of USP16 by phosphorylation at Ser486, Ser330, Ser386. PMID 26323689
PLK1 up-regulates VIM by phosphorylation at Ser83. PMID 18056432
PLK1 up-regulates the activity of WDCP by phosphorylation at Ser695, Ser686. PMID 30297404
PLK1 up-regulates the quantity of YBX1 by phosphorylation at Ser174, Ser176. PMID 36805592
PLK1 up-regulates YY1 by phosphorylation at Thr39. PMID 23226345
PLK1 down-regulates the activity of AHR by phosphorylation at Ser489. PMID 37988371
PLK1 down-regulates ATXN10 by phosphorylation at Ser77, Thr82. PMID 21857149
PLK1 down-regulates BORA by phosphorylation at Thr501, Ser497. PMID 18378770, PMID 18521620
PLK1 down-regulates the activity of BRCA2 by phosphorylation at Thr203, Ser193, Thr207, Ser206, Ser205. PMID 12815053
PLK1 destabilizes CASP8 by phosphorylation at Ser305; target modified by phosphorylation:Ser387. PMID 24484936
PLK1 down-regulates the activity of CCNT1 by phosphorylation at Ser564. PMID 23977272
PLK1 destabilizes CDC20 by phosphorylation at Ser170. PMID 23643811
PLK1 down-regulates the activity of CDCA5 by phosphorylation at Thr151. PMID 23901111
PLK1 destabilizes CDH1 by phosphorylation at Ser146; target modified by phosphorylation:Ser36;Thr40. PMID 23972993
PLK1 down-regulates the activity of CELSR1 by phosphorylation. PMID 26004507
PLK1 destabilizes CENPQ by phosphorylation at Ser138, Ser248, Thr256, Ser253, Thr123, Ser255, Thr135, Ser139, Ser249. PMID 25670858
PLK1 down-regulates CENPU by phosphorylation at Thr78, Ser77. PMID 17081991
PLK1 destabilizes CEP68 by phosphorylation at Ser332. PMID 25503564
PLK1 down-regulates the activity of CLIP1 by phosphorylation at Ser312. PMID 24451569
PLK1 down-regulates CLSPN by phosphorylation at Ser30. PMID 16885021, PMID 16885022
PLK1 down-regulates the activity of DNMT3A by phosphorylation at Ser393. PMID 34051063
PLK1 down-regulates the activity of ESPL1 by phosphorylation at Ser1399, Thr1363. PMID 17974570
PLK1 down-regulates the activity of FADD by phosphorylation at Ser194. PMID 20890306
PLK1 down-regulates FBXO5 by phosphorylation. PMID 16439210, PMID 15469984
PLK1 down-regulates the activity of FOXO1 by phosphorylation. PMID 32704044
PLK1 down-regulates the activity of FOXO3 by phosphorylation. PMID 26280018
PLK1 down-regulates the quantity of GORASP1 by phosphorylation. PMID 20214750
PLK1 down-regulates HSF1 by phosphorylation at Ser216. PMID 18794143
PLK1 down-regulates IKBKB by phosphorylation at Ser750, Ser733, Ser740. PMID 18957422
PLK1 down-regulates the activity of IRS1 by phosphorylation at Ser24. PMID 15849359
PLK1 destabilizes KIF2C by phosphorylation at Ser621. PMID 25504441
PLK1 down-regulates the activity of KIF4A by phosphorylation. PMID 28817632
PLK1 down-regulates the activity of MAD2L1BP by phosphorylation at Ser102. PMID 31118282
PLK1 down-regulates the activity of MRE11 by phosphorylation at Ser649. PMID 28512243
PLK1 down-regulates the activity of NINL by phosphorylation at Ser88, Ser87, Ser686, Thr161. PMID 12852856
PLK1 destabilizes NOTCH1 by phosphorylation at Ser1791, Ser2439. PMID 31597699
PLK1 down-regulates the activity of NOTCH1 by phosphorylation. PMID 31597699
PLK1 down-regulates the activity of NUMA1 by phosphorylation. PMID 30456393
PLK1 down-regulates the activity of NUP35 by phosphorylation. PMID 29065306
PLK1 down-regulates PINX1 by phosphorylation at Ser226, Thr141, Thr317, Ser110, Ser117. PMID 20573420
PLK1 down-regulates the activity of PKMYT1 by phosphorylation at Ser426, Thr495. PMID 12738781
PLK1 down-regulates the activity of PRC1 by phosphorylation. PMID 22621898
PLK1 down-regulates the activity of PTEN by phosphorylation. PMID 27330107
PLK1 down-regulates RAP1GAP by phosphorylation at Ser525. PMID 25329897
PLK1 down-regulates the activity of REST by phosphorylation at Ser1030. PMID 25453754
PLK1 destabilizes SMAD4 by phosphorylation at Thr197. PMID 35437307
PLK1 down-regulates the activity of SNCA by phosphorylation at Ser129. PMID 19889641
PLK1 down-regulates the activity of SNCB by phosphorylation at Ser118. PMID 19889641
PLK1 destabilizes STARD9 by phosphorylation at Ser312. PMID 25501367
PLK1 down-regulates the activity of STK3 by phosphorylation at Ser15. PMID 37739411
PLK1 down-regulates the activity of STK38 by phosphorylation at Thr183, Thr407, Thr7. PMID 26057687
PLK1 down-regulates the activity of SUN1 by phosphorylation at Ser138. PMID 25482198
PLK1 destabilizes SUZ12 by phosphorylation at Ser539, Ser541, Ser546. PMID 25855382
PLK1 down-regulates the activity of SUZ12 by phosphorylation. PMID 25855382
PLK1 destabilizes TEX14 by phosphorylation at Ser437. PMID 22405274
PLK1 down-regulates the activity of TP53BP1 by phosphorylation at Ser1618. PMID 24703952
PLK1 down-regulates TP73 by phosphorylation at Thr27. PMID 18418051
PLK1 down-regulates TPT1 by phosphorylation at Ser64, Ser46. PMID 12167714
PLK1 destabilizes TSC1 by phosphorylation. PMID 36520312
PLK1 down-regulates WEE1 by phosphorylation at Ser123, Ser53. PMID 16085715, PMID 15350223, PMID 15070733
PLK1 destabilizes WEE1 by phosphorylation at Ser53. PMID 16085715
PLK1 down-regulates ZMYM2 by phosphorylation. PMID 25855382
PLK1 destabilizes ZMYM2 by phosphorylation at Ser309, Ser305, Ser303. PMID 25855382
PLK1 acts, with unknown effect, on BRCA2 by phosphorylation at Ser206, Thr203, Ser193, Thr207, Ser205. PMID 12815053
PLK1 acts, with unknown effect, on CHEK2 by phosphorylation at Thr26. PMID 12493754
PLK1 acts, with unknown effect, on CTNNB1 by phosphorylation at Ser718. PMID 19001871
PLK1 acts, with unknown effect, on PKMYT1 by phosphorylation at Ser426, Thr495. PMID 12738781
PLK1 acts, with unknown effect, on SRI by phosphorylation at Thr155. PMID 24427308
PLK1 up-regulates ERCC6L by relocalization. PMID 17218258